Caption: Putative ways of gut microbiota – host interactions in the context of the tryptophan metabolism influencing depressive behavior. (A) Effects of microbiota on serotonin pathway include regulation of tryptophan availability which directly influences serotonin and probably melatonin synthesis in the brain affecting depressed mood. Microbiota can stimulate TPH1 activity by its metabolites (e.g., butyrate). Serotonin produced in the gut could have an impact on brain functioning via stimulation of the vagus nerve. On the other hand, host serotonin and melatonin synthesis in the gut can affect the commensal bacterial composition, contributing individual’s susceptibility to depression. (B) Bacterial effects on the kynurenine pathway include down-regulation of IDO activity by H2O2 produced by Lactobacillus. The proliferation of pathogenic bacteria that stimulates pro-inflammatory cytokine production stimulates IDO activity and QUIN branch of the kynurenine pathway. Increased QUIN is associated with depression. On the other hand, increased KYNA levels could be related to reduction of depressive symptoms. (C) Depending on the specific catalytic enzymes that different bacterial species harbor, tryptophan can be degraded into various indolic compounds. They are absorbed by the host into the circulation and can be further metabolized in lever; for example, indole is metabolized to IS, which could, in high concentrations, lead to depressive behavior. Various indolic compounds (e.g., IPA, ILA, IAld) were shown to have neuroprotective effects, but their effects on depression are still unexplored. For more details, see explanations in the text. Black dashed arrows represent directions of effects (“+” - represents stimulation, “-” - represents inhibition). Gray dashed arrows represent directions of movement of metabolites. Black dotted arrows represent effects on depression. Black full arrows represent host pathways. Blue full arrows represent bacterial pathways. Question marks represent effects that are not still well explored. TRP, tryptophan; TPH, tryptophan hydroxylase; 5-HTP, 5-hydroxytryptophan; 5-HT, 5-hydroxytryptamine (serotonin); MEL, melatonin; SERT, serotonin transporter; EC, enterochromaffin cells; IDO, indolamine 2,3-dioxygenase; TDO, tryptophan 2,3-dioxygenase; KYN, kynurenine; KYNA, kynurenine acid; KMO, kynurenine 3-monooxygenase; QUIN, quinolinic acid; IAld, indole-3-aldehyde; IPA, indole-3-propionic acid; ILA, indole-3-lactic acid; IND, indole; IS, indoxil-3-sulfate.
Paper: Tryptophan metabolites in depression: Modulation by gut microbiota. Iva Lukić, et al. Front Behav Neurosci. 2022;16:987697. PMC9510596, F2
Pathway figure: Tryptophan metabolites in depression: Modulation by gut microbiota
